MNXR172756: prostaglandin-I synthase

Reaction: PGIS + 1H-imidazole = Enzyme-ligand complex
Not balanced or not checked.
Compounds:
- PGIS (MNXM1100146; sabiorkM:30974)
- 1H-imidazole (MNXM1364499; chebi:16069), C3H4N2, charge 0, SMILES C1=CNC=N1
- Enzyme-ligand complex (MNXM162296; sabiorkM:29030)
EC numbers: 5.3.99.4 (prostaglandin-I synthase)

The same reaction in each source database:
- SABIO-RK 14954: Imidazole + PGIS = Enzyme-ligand complex
